naringenin
Anolis carolinensis, Comparative Toxicogenomics Database, MeSH C005273

Naringenin binds to protein:
- ESR1 (PMID 11162928)
